MNXR169480: steroid 21-monooxygenase

Reaction: reduced [NADPH--hemoprotein reductase] (MNXM1090405) + 17alpha-hydroxyprogesterone (MNXM730450) + O2 (MNXM735438) = oxidized [NADPH--hemoprotein reductase] (MNXM1090406) + 11-deoxycortisol (MNXM728289) + H2O (WATER)
Not balanced or not checked.
Compounds:
- reduced [NADPH--hemoprotein reductase] (MNXM1090405; rheaG:11964)
- 17alpha-hydroxyprogesterone (MNXM730450; chebi:17252), C21H30O3, charge 0, SMILES CC(=O)[C@@]1(O)CC[C@H]2[C@@H]3CCC4=CC(=O)CC[C@]4(C)[C@H]3CC[C@@]21C
- O2 (MNXM735438; chebi:15379), O2, charge 0, SMILES O=O
- oxidized [NADPH--hemoprotein reductase] (MNXM1090406; rheaG:11965)
- 11-deoxycortisol (MNXM728289; chebi:28324), C21H30O4, charge 0, SMILES C[C@]12CCC(=O)C=C1CC[C@@H]1[C@@H]2CC[C@@]2(C)[C@H]1CC[C@]2(O)C(=O)CO
- H2O (WATER; mnx:WATER), H2O, charge 0, SMILES [H]O[H]
EC numbers: 1.14.14.16 (steroid 21-monooxygenase)

The same reaction in each source database:
- Rhea 50308: 17alpha-hydroxyprogesterone + reduced [NADPH--hemoprotein reductase] + O2 = 11-deoxycortisol + oxidized [NADPH--hemoprotein reductase] + H2O + H(+)
